# YwzG regulon

Organism: Lactobacillus brevis ATCC 367
Source: RegPrecise 3
Regulator type: Transcription factor
Regulation mode: repressor
Size: 3 genes in 1 operons
Method: comparative genomics reconstruction; positions are relative to the first gene's start codon

Regulated operons:
- ywzG-lp_3217-lp_3218. Site: ATATTATACGTCGTATAGTAT at -36 (score 7.1). Genes: ywzG (LVIS_0242): Predicted transcriptional regulator, PadR family; lp_3217 (LVIS_0243): Predicted integral membrane protein; lp_3218 (LVIS_0244): Conserved hypothetical protein.

Biological process: Transport
Regulator family: PadR
Regulator locus tag: LVIS_0242
Regulog: YwzG - Lactobacillaceae
